(8S,9S)-dihydroxy-(5Z,11Z,14Z)-eicosatrienoate (cpd37776) in ModelSEED biochemistry

formula C20H33O4, charge -1; SMILES CCCCC/C=C\C/C=C\C[C@H](O)[C@@H](O)C/C=C\CCCC(=O)[O-]; InChIKey DCJBINATHQHPKO-VHVLZKDYSA-M

Synonyms: (5Z,8S,9S,11Z,14Z)-8,9-dihydroxyeicosatrienoate; (5Z,8S,9S,11Z,14Z)-8,9-dihydroxyicosa-5,11,14-trienoate; (8S,9S)-DHET(1-); (8S,9S)-dihydroxy-(5Z,11Z,14Z)-icosatrienoate

ChEBI 138002

Formed in:
- H2O + (8S,9R)-epoxy-(5Z,11Z,14Z)-eicosatrienoate <=> (8S,9S)-dihydroxy-(5Z,11Z,14Z)-eicosatrienoate (rxn53609)
- H2O + (8R,9S)-epoxy-(5Z,11Z,14Z)-eicosatrienoate <=> (8S,9S)-dihydroxy-(5Z,11Z,14Z)-eicosatrienoate (rxn53618)